Organism: Halorhodospira halophila (strain DSM 244 / SL1) (Ectothiorhodospira halophila (strain DSM 244 / SL1))

Member: NADPH-dependent 7-cyano-7-deazaguanine reductase, gene queF (Hhal_1881), UniProt A1WY83, EC 1.7.1.13
  7-aminomethyl-7-carbaguanine + 2 NADP(+) = 7-cyano-7-carbaguanine + 2 NADPH + 3 H(+) [RHEA:13409]
  Location: Cytoplasm
  Function: Catalyzes the NADPH-dependent reduction of 7-cyano-7-deazaguanine (preQ0) to 7-aminomethyl-7-deazaguanine (preQ1).
  Evidence for the pathway: by sequence model

Pathway: tRNA-queuosine biosynthesis (trna modification) in Halorhodospira halophila (strain DSM 244 / SL1) (Ectothiorhodospira halophila (strain DSM 244 / SL1)).
